A compound

Properties
Formula: C26H31Cl2N5O3
Exact mass: 531.1804
Mol weight: 532.46

This compound is Terconazole.
KEGG compound C08080

Comment
Same as: D00888

Cross-references
CAS: 67915-31-5
PubChem: 10280
ChEBI: 9451
J-GLOBAL: J290.530B
